MNXR105863: Y+LAT2 Utilized transport

Reaction: L-lysine [side 1] + Na(+) [side 2] + L-cysteine [side 2] = L-lysine [side 2] + Na(+) [side 1] + L-cysteine [side 1]
Mass and charge balanced. Transport between compartments.

The same reaction in each source database:
- BiGG r1952 (Y+LAT2 Utilized transport): L-Cysteine [cytosol] + Sodium [cytosol] + L-Lysine [extracellular] = L-Lysine [cytosol] + L-Cysteine [extracellular] + Sodium [extracellular]
- VMH r1952: Sodium [extracellular] + L-cysteine [extracellular] + L-lysine [cytosol] => Sodium [cytosol] + L-cysteine [cytosol] + L-lysine [extracellular]
